unm_ti205 (ZFIN:ZDB-GENE-070117-521)
GO-CAM causal activity model. Organism: Danio rerio.

Annotated activities:
- ZDB-GENE-070117-521 acts causally upstream of or within developmental pigmentation [mutant phenotype: PMID 9007256]